isonitrile lipopeptide synthase / L-lysine---[L-lysyl-carrier protein] ligase
KEGG ortholog K28321
Symbol: scoA
EC: 2.3.1.329, 6.2.1.77
